diethylphosphate degradation

2 reactions in ModelSEED biochemistry, ordered through shared intermediates.

1. RXN-8747.c (rxn25122): H2O + Diethylphosphoric acid => H+ + Ethanol + ethylphosphate. EC 3.1.3.-
2. RXN-8748.c (rxn25123): H2O + ethylphosphate => Phosphate + Ethanol. EC 3.1.3.1; dG'0 -3.4 +/- 0.6 kcal/mol (eQuilibrator)

Classes: Phosphorus Compound Metabolism; Inorganic Nutrient Metabolism; Degradation/Utilization/Assimilation